TTTY2 (Homo sapiens): relations recorded in Comparative Toxicogenomics Database

TTTY2 is affected by amphotericin B [PMID 28534445]; levonorgestrel [PMID 19074003]; testosterone undecanoate [PMID 19074003].